microRNA: hsa-miR-5582-5p
Species: Mus musculus
Database: miRTarBase
Content: experimentally tested microRNA to target interactions; genes are those of the organism named

Weak evidence from HITS-CLIP聽, PMID 24038734 (1):
Unc5b
